Pathway: pentose phosphate pathway
Organism: Nostoc sp. (strain PCC 7120 / SAG 25.82 / UTEX 2576)

Class: Carbohydrate degradation

Member: Transketolase, gene tkt (alr3344), UniProt Q8YRU9, EC 2.2.1.1
  D-sedoheptulose 7-phosphate + D-glyceraldehyde 3-phosphate = aldehydo-D-ribose 5-phosphate + D-xylulose 5-phosphate [RHEA:10508]
  Cofactors: Mg(2+), Ca(2+), Mn(2+), Co(2+), thiamine diphosphate
  Function: Catalyzes the transfer of a two-carbon ketol group from a ketose donor to an aldose acceptor, via a covalent intermediate with the cofactor thiamine pyrophosphate (By similarity). Thus, catalyzes the reversible transfer of a two-carbon ketol group from sedoheptulose-7-phosphate to glyceraldehyde-3-phosphate, producing xylulose-5-phosphate and ribose-5-phosphate (By similarity).
  Evidence for the pathway: curator inference

Sub-pathway: D-ribose 5-phosphate from D-ribulose 5-phosphate (non-oxidative stage)
Step 1 of 1: Ribose-5-phosphate isomerase A, gene rpiA (all0888), UniProt Q8YYG2, EC 5.3.1.6
  aldehydo-D-ribose 5-phosphate = D-ribulose 5-phosphate [RHEA:14657]
  Function: Catalyzes the reversible conversion of ribose-5-phosphate to ribulose 5-phosphate.
  Evidence for the pathway: by sequence model

Sub-pathway: D-glyceraldehyde 3-phosphate and beta-D-fructose 6-phosphate from D-ribose 5-phosphate and D-xylulose 5-phosphate (non-oxidative stage)
Step 2 of 3: Transaldolase, gene tal (all2563), UniProt P58561, EC 2.2.1.2
  D-sedoheptulose 7-phosphate + D-glyceraldehyde 3-phosphate = D-erythrose 4-phosphate + beta-D-fructose 6-phosphate [RHEA:17053]
  Location: Cytoplasm
  Function: Transaldolase involved in the non-oxidative phase in the pentose phosphate pathway. Catalyzes the reversible conversion of sedoheptulose-7-phosphate and D-glyceraldehyde 3-phosphate into erythrose-4-phosphate and beta-D-fructose 6-phosphate. Transaldolase is important for the balance of metabolites in the pentose-phosphate pathway.
  Evidence for the pathway: by sequence model
Step 2 of 3: Transaldolase 2, gene tal2 (all4020), UniProt P48993, EC 2.2.1.2
  D-sedoheptulose 7-phosphate + D-glyceraldehyde 3-phosphate = D-erythrose 4-phosphate + beta-D-fructose 6-phosphate [RHEA:17053]
  Location: Cytoplasm
  Function: Transaldolase involved in the non-oxidative phase in the pentose phosphate pathway. Catalyzes the reversible conversion of sedoheptulose-7-phosphate and D-glyceraldehyde 3-phosphate into erythrose-4-phosphate and beta-D-fructose 6-phosphate. Transaldolase is important for the balance of metabolites in the pentose-phosphate pathway.
  Evidence for the pathway: by sequence model

Sub-pathway: D-ribulose 5-phosphate from D-glucose 6-phosphate (oxidative stage)
Step 1 of 3: Glucose-6-phosphate 1-dehydrogenase, gene zwf (all4019), UniProt P48992, EC 1.1.1.49
  D-glucose 6-phosphate + NADP(+) = 6-phospho-D-glucono-1,5-lactone + NADPH + H(+) [RHEA:15841]
  Function: Catalyzes the oxidation of glucose 6-phosphate to 6-phosphogluconolactone.
  Evidence for the pathway: by sequence model
Step 2 of 3: 6-phosphogluconolactonase, gene pgl (alr1602), UniProt P46016, EC 3.1.1.31
  6-phospho-D-glucono-1,5-lactone + H2O = 6-phospho-D-gluconate + H(+) [RHEA:12556]
